EC 3.4.13.17: non-stereospecific dipeptidase (BRENDA)
Reaction: hydrolysis of dipeptides containing either D- or L-amino acids or both
Class: Hydrolases > Acting on peptide bonds (peptidases) > Dipeptidases
Synonyms: D-(orL-)aminoacyl dipeptidase, peptidy-D-amino acid hydrolase
BRENDA pathways: peptidoglycan biosynthesis
MetaCyc pathways: vancomycin resistance I; vancomycin resistance II

Protein:
- Loligo vulgaris, Octopus vulgaris, Sepia officinalis [D'Aniello 1984, D'Aniello 1993, Woessner 2004]

Natural substrates and products:
- D-amino acid peptide + H2O -> ? (involved in breakdown of D-amino acid peptides which are present in nervous system of cephalopods); Loligo vulgaris, Octopus vulgaris, Sepia officinalis [D'Aniello 1984]

Substrates and products:
- also hydrolysis of L-peptides and enkephalins, no hydrolysis of peptides with substituted amino-terminus; Loligo vulgaris [D'Aniello 1984]
- D-Ala-D-Ala + H2O -> D-Ala + D-Ala (3-20% hydrolysis, depending on reaction time); Loligo vulgaris [D'Aniello 1984]
- D-Ala-Gly + H2O -> D-Ala + Gly (15-100% hydrolysis, depending on reaction time); Loligo vulgaris [D'Aniello 1984]
- D-Ala-L-Ala + H2O -> D-Ala + L-Ala (1-10% hydrolysis, depending on reaction time); Loligo vulgaris [D'Aniello 1984]
- D-Leu-D-Leu + H2O -> D-Leu + D-Leu (75-100% hydrolysis, depending on reaction time); Loligo vulgaris [D'Aniello 1984]
- D-Leu-Gly-Gly + H2O -> D-Leu + Gly-Gly (30-100% hydrolysis, depending on reaction time); Loligo vulgaris [D'Aniello 1984]
- D-Leu-Leu + H2O -> D-Leu + Leu (70-100% hydrolysis, depending on reaction time); Loligo vulgaris [D'Aniello 1984]
- Gly-D-Ala + H2O -> Gly + D-Ala (80-100% hydrolysis, depending on reaction time); Loligo vulgaris [D'Aniello 1984]
- Gly-D-Asp + H2O -> Gly + D-Asp (30-100% hydrolysis, depending on reaction time); Loligo vulgaris [D'Aniello 1984]
- Gly-D-Leu + H2O -> Gly + D-Leu (90-100% hydrolysis, depending on reaction time); Loligo vulgaris [D'Aniello 1984]
- Gly-D-Phe + H2O -> Gly + D-Phe (10-50% hydrolysis, depending on reaction time); Loligo vulgaris [D'Aniello 1984]
- Gly-D-Ser + H2O -> Gly + D-Ser (30-100% hydrolysis, depending on reaction time); Loligo vulgaris [D'Aniello 1984]
- Gly-Gly-D-Leu + H2O -> Gly-Gly + D-Leu (2-20% hydrolysis, depending on reaction time); Loligo vulgaris [D'Aniello 1984]
- Gly-L-Ala + H2O -> Gly + L-Ala; Loligo vulgaris [D'Aniello 1984]
- L-Ala-D-Ala + H2O -> L-Ala + Ala (100% hydrolysis); Loligo vulgaris [D'Aniello 1984]
- L-Ala-L-Ala + H2O -> L-Ala + L-Ala; Loligo vulgaris [D'Aniello 1984]
- L-Leu-D-Leu + H2O -> Leu + D-Leu (2-15% hydrolysis, depending on reaction time); Loligo vulgaris [D'Aniello 1984]
- L-Leu-L-Leu + H2O -> L-Leu + L-Leu; Loligo vulgaris [D'Aniello 1984]
- L-Tyr-D-Ala-Gly-L-Phe-L-Met-NH2 + H2O -> L-Tyr + D-Ala-Gly-L-Phe-L-Met-NH2 (4-40% hydrolysis, depending on reaction time); Loligo vulgaris [D'Aniello 1984]
- L-Tyr-D-Arg + H2O -> L-Tyr + D-Arg (2-20% hydrolysis, depending on reaction time); Loligo vulgaris [D'Aniello 1984]

Inhibitors (-):
- not inhibitory are 1 mM of MnCl2, MgCl2, ZnCl2, CuCl2 or 100 mM of NaCl, KCl, Na2SO4 or 50 mM of EDTA, guanidine chloride or 3 M of urea; Loligo vulgaris [D'Aniello 1984]
- CaCl2 (50 mM, 5-10% inhibition, no inhibition up to 1 mM); Loligo vulgaris [D'Aniello 1984]
- CdCl2 (50 mM, 5-10% inhibition, no inhibition up to 1 mM); Loligo vulgaris [D'Aniello 1984]
- Pb(CH3COO)2 (50 mM, 5-10% inhibition, no inhibition up to 1 mM); Loligo vulgaris [D'Aniello 1984]

KM:
- 2.5 mM for L-Ala-D-Ala; Loligo vulgaris [D'Aniello 1984]
- 2.8 mM for L-Ala-L-Ala; Loligo vulgaris [D'Aniello 1984]
- 5.2 mM for Gly-D-Ala; Loligo vulgaris [D'Aniello 1984]
- 5.4 mM for D-Leu-D-Leu; Loligo vulgaris [D'Aniello 1984]
- 7.7 mM for Gly-L-Ala; Loligo vulgaris [D'Aniello 1984]
- 8.6 mM for L-Leu-L-Leu; Loligo vulgaris [D'Aniello 1984]

Specific activity:
- 23.3 µmol/min/mg (substrate Gly-D-Ala); Loligo vulgaris [D'Aniello 1984]

Source tissue:
- brain; Loligo vulgaris, Octopus vulgaris [Woessner 2004]
- cecum (cecum); Loligo vulgaris, Octopus vulgaris, Sepia officinalis [D'Aniello 1984]
- cecum (highest activity in digestive juice); Loligo vulgaris [D'Aniello 1984]
- hepatopancreas; Loligo vulgaris, Octopus vulgaris, Sepia officinalis [D'Aniello 1984]
- kidney; Loligo vulgaris, Octopus vulgaris, Sepia officinalis [D'Aniello 1984]
- nervous system; Loligo vulgaris, Octopus vulgaris, Sepia officinalis [D'Aniello 1984, Woessner 2004]
- salivary gland (posterior); Loligo vulgaris, Octopus vulgaris, Sepia officinalis [D'Aniello 1984]

Subunits:
- amino acid analysis: high contributions of Asp, Glu, Gly, Val; Loligo vulgaris [D'Aniello 1984]
- dimer (1 * 106000 + 1 * 34000, SDS-PAGE); Loligo vulgaris [D'Aniello 1984]

Molecular weight:
- 106000 Da (1 * 106000 + 1 * 34000, SDS-PAGE); Loligo vulgaris [D'Aniello 1984]
- 140000 Da (gel filtration); Loligo vulgaris [D'Aniello 1984]
- 34000 Da (1 * 106000 + 1 * 34000, SDS-PAGE); Loligo vulgaris [D'Aniello 1984]

pH optimum:
- 8; Loligo vulgaris [D'Aniello 1984]

pH range:
- 7.2-8.8; Loligo vulgaris [D'Aniello 1984]

Temperature optimum:
- 37 °C (assay at); Loligo vulgaris [D'Aniello 1984]

Thermal stability:
- 20 °C (pH 8.0, stable for 5 days); Loligo vulgaris [D'Aniello 1984]
- 50 °C (pH 8.0, 5 min, 50% loss of activity); Loligo vulgaris [D'Aniello 1984]

Storage:
- -20°C, 0.05 M phosphate buffer, pH 7.0, 50% glycerol, 6 months, little loss of activity; Loligo vulgaris [D'Aniello 1984]

Application:
- analysis (improved method for hydrolyzing proteins and peptides without inducing racemization and for determining their true D-amino acid content); Loligo vulgaris [D'Aniello 1993]

References:
[D'Aniello 1984] D'Aniello, A.; Strazullo, L. Peptidyl-D-amino acid hydrolase from Loligo vulgaris Lam. Purification and characterization (1984), J. Biol. Chem., 259, 4237-4243.
[D'Aniello 1993] D'Aniello, A.; Petrucelli, L.; Gardner, C.; Fisher, G. Improved method for hydrolyzing proteins and peptides without inducing racemization and for determining their true D-amino acid content (1993), Anal. Biochem., 213, 290-295.
[Woessner 2004] Woessner, J.F. Met-X dipeptidase (2004), Handbook of proteolytic enzymes (Barrett, A. J. , Rawlings, N. D. , Woessner, J. F. , eds. ) Academic Press, 1, 1018-1020.